Reaction: ATP + Acetate + Citrate (pro-3S)-lyase (thiol form) <-> Diphosphate + AMP + Citrate (pro-3S)-lyase (acetyl form) (SABIO-RK)
KEGG Reaction: R04449
MetaNetX Reaction: MNXR148735

Clostridium sphenoides: [citrate (pro-3S)-lyase] ligase (EC 6.2.1.22). Source: Covalent modification of citrate lyase ligase from Clostridium sphenoides by phosphorylation/dephosphorylation (PMID 3935436).
  ATP + Citrate (pro-3S)-lyase (thiol form) + Acetate => AMP + Citrate (pro-3S)-lyase (acetyl form) + Diphosphate; cofactor Mg2+; pH 7.6, 30 °C; concentration(Acetate) 0.14 M, Km(ATP) 0.0004 ± 3e-05 M, concentration(ATP) 0 to 0.0008 M, concentration(Mg2+) 0.0016 to 0.0019 M, concentration(Citrate (pro-3S)-lyase (thiol form)) 8e-06 M
  ATP + Citrate (pro-3S)-lyase (thiol form) + Acetate => Citrate (pro-3S)-lyase (acetyl form) + AMP + Diphosphate; cofactor Mg2+; pH 7.6, 30 °C; Km(Citrate (pro-3S)-lyase (thiol form)) 0.00386 ± 3.4e-07 M, concentration(Mg2+) 0.0016 to 0.0019 M, concentration(Acetate) 0.14 M, concentration(ATP) 0.0008 M, concentration(Citrate (pro-3S)-lyase (thiol form)) 0 to 8e-06 M
  Citrate (pro-3S)-lyase (thiol form) + Acetate + ATP => Citrate (pro-3S)-lyase (acetyl form) + Diphosphate + AMP; cofactor Mg2+; pH 7.6, 30 °C; concentration(Citrate (pro-3S)-lyase (thiol form)) 8e-06 M, concentration(Acetate) 0 to 0.14 M, concentration(ATP) 0.0008 M, Km(Acetate) 0.06682 ± 0.00497 M, concentration(Mg2+) 0.0016 to 0.0019 M
  ATP + Citrate (pro-3S)-lyase (thiol form) + Acetate => AMP + Diphosphate + Citrate (pro-3S)-lyase (acetyl form); cofactor Mg2+; pH 7.6, 30 °C; concentration(Acetate) 0.14 M, concentration(Mg2+) 0.016 to 0.018 M, concentration(ATP) 0 to 0.008 M, Km(ATP) 0.00405 ± 0.00026 M, concentration(Citrate (pro-3S)-lyase (thiol form)) 4e-06 M
  Acetate + ATP + Citrate (pro-3S)-lyase (thiol form) => AMP + Diphosphate + Citrate (pro-3S)-lyase (acetyl form); cofactor Mg2+; pH 7.6, 30 °C; Km(Citrate (pro-3S)-lyase (thiol form)) 0.00192 ± 2.6e-07 M, concentration(Acetate) 0.14 M, concentration(ATP) 0.008 M, concentration(Mg2+) 0.016 to 0.019 M, concentration(Citrate (pro-3S)-lyase (thiol form)) 0 to 4e-06 M
  Citrate (pro-3S)-lyase (thiol form) + ATP + Acetate => Diphosphate + AMP + Citrate (pro-3S)-lyase (acetyl form); cofactor Mg2+; pH 7.6, 30 °C; concentration(Citrate (pro-3S)-lyase (thiol form)) 4e-06 M, Km(Acetate) 0.0694 ± 0.00361 M, concentration(Acetate) 0 to 0.14 M, concentration(Mg2+) 0.016 to 0.018 M, concentration(ATP) 0.008 M
  Acetate + Citrate (pro-3S)-lyase (thiol form) + ATP => Citrate (pro-3S)-lyase (acetyl form) + Diphosphate + AMP; inhibited by AMP; cofactor Mg2+; rate law Product inhibition; pH 7.6, 30 °C; concentration(Acetate) 0.14 M, Ki(AMP) 0.00099 ± 6e-05 M, concentration(Mg2+) 0.0016 to 0.0019 M, concentration(ATP) 0.0008 M, concentration(Citrate (pro-3S)-lyase (thiol form)) 8e-06 M
  Citrate (pro-3S)-lyase (thiol form) + ATP + Acetate => Citrate (pro-3S)-lyase (acetyl form) + AMP + Diphosphate; inhibited by AMP; cofactor Mg2+; rate law Product inhibition; pH 7.6, 30 °C; concentration(Mg2+) 0.016 to 0.018 M, concentration(ATP) 0.008 M, concentration(Acetate) 0.14 M, Ki(AMP) 0.00102 ± 5e-05 M, concentration(Citrate (pro-3S)-lyase (thiol form)) 4e-06 M